# Combined deficiency of factors V and VIII
KEGG disease H00221
Category: Hematologic disease

Combined deficiency of factors V and VIII (F5F8D) is caused by mutations in LMAN1 or MCFD2, which form a complex working as a cargo receptor for transport of coagulation factors V and VIII from ER to Golgi.

Genes:
* LMAN1 (lectin, mannose binding 1)
* MCFD2 (multiple coagulation factor deficiency 2, ER cargo receptor complex subunit)

Pathways:
* Protein processing in endoplasmic reticulum (hsa04141)

Classification:
* Human diseases in ICD-11 classification > 03 Diseases of the blood or blood-forming organs > Coagulation defects, purpura or other haemorrhagic or related conditions > Coagulation defects > Congenital or constitutional haemorrhagic condition > 3B14  Other inherited coagulation factor deficiency with bleeding tendency

Cross-references:
* ICD-11: 3B14.Z
* MeSH: C565577
* OMIM: 227300 613625

References:
* Spreafico M and Peyvandi F. Combined FV and FVIII deficiency. Haemophilia 14:1201-8 (2008) doi:10.1111/j.1365-2516.2008.01845.x
* Zhang B et al. Genotype-phenotype correlation in combined deficiency of factor V and factor VIII. Blood 111:5592-600 (2008) doi:10.1182/blood-2007-10-113951
* Zhang B et al. Combined deficiency of factor V and factor VIII is due to mutations in either LMAN1 or MCFD2. Blood 107:1903-7 (2006) doi:10.1182/blood-2005-09-3620
* Zhang B et al. Bleeding due to disruption of a cargo-specific ER-to-Golgi transport complex. Nat Genet 34:220-5 (2003) doi:10.1038/ng1153
